Data on one enzyme class from the literature (BRENDA) (part 1 of 2)

Tencomnao, T.; Yu, R.K.; Kapitonov, D. Characterization of the human UDP-galactose:ceramide galactosyltransferase gene promoter (2001), Biochim. Biophys. Acta, 1517, 416-423.
Organisms: Homo sapiens
Natural substrates and products: UDPgalactose + N-acetyl-D-galactosaminyl-(N-acetylneuraminyl)-D-galactosyl-1,4-beta-D-glucosyl-N-acylsphingosine -> UDP + D-galactosyl-1,3-beta-N-acetyl-D-galactosaminyl-(N-acetylneuraminyl)-D-galactosyl-D-glucosyl-N-acylsphingosine (key enzyme in the biosynthesis of the oligodendrocyte- and myelin-specific cerebrosides)
Substrates and products: UDP-galactose + N-acetyl-D-galactosaminyl-(N-acetylneuraminyl)-D-galactosyl-1,4-beta-D-glucosyl-N-acylsphingosine -> UDP + D-galactosyl-1,3-beta-N-acetyl-D-galactosaminyl-(N-acetylneuraminyl)-D-galactosyl-D-glucosyl-N-acylsphingosine
Cloning: cloning from human cDNA library, promotor identification via primer extension analysis, deletion and cloning of several 5'-end constructs, transient expression in human cell lines derived from oligodendroglioma and neuroblastoma LAN-5, promotor activity is cell type-specific, identification of regulatory elements

Schulte, S.; Stoffel, W. UDP galactose:ceramide galactosyltransferase and glutamate/aspartate transporter. Copurification, separation and characterization of the two glycoproteins (1995), Eur. J. Biochem., 233, 947-953.
Organisms: Rattus norvegicus, Rattus norvegicus Wistar
Natural substrates and products: UDPgalactose + N-acetyl-D-galactosaminyl-(N-acetylneuraminyl)-D-galactosyl-1,4-beta-D-glucosyl-N-acylsphingosine -> UDP + D-galactosyl-1,3-beta-N-acetyl-D-galactosaminyl-(N-acetylneuraminyl)-D-galactosyl-D-glucosyl-N-acylsphingosine (key enzyme in the biosynthesis of the oligodendrocyte- and myelin-specific cerebrosides) [Rattus norvegicus, Rattus norvegicus Wistar]
Substrates and products: UDP-galactose + N-acetyl-D-galactosaminyl-(N-acetylneuraminyl)-D-galactosyl-1,4-beta-D-glucosyl-N-acylsphingosine -> UDP + D-galactosyl-1,3-beta-N-acetyl-D-galactosaminyl-(N-acetylneuraminyl)-D-galactosyl-D-glucosyl-N-acylsphingosine [Rattus norvegicus, Rattus norvegicus Wistar]
Localisation: microsome [Rattus norvegicus]; smooth endoplasmic reticulum [Rattus norvegicus]
Source tissue: brain [Rattus norvegicus]
Post-translational modification: glycoprotein (Asn-linked high-mannose glycoprotein) [Rattus norvegicus]; glycoprotein (glycosylation at Asn 333 and Asn 78) [Rattus norvegicus]
Subunits: x * 64000, SDS-PAGE [Rattus norvegicus]
Molecular weight: N-terminal amino acid sequence [Rattus norvegicus]; 64000 Da (x * 64000, SDS-PAGE) [Rattus norvegicus]

Sanyal, S.N. Stimulation of uridine diphosphate-galactose: ceramide galactosyl transferase by certain soluble protein factor in rat brain cytosol (1987), Indian J. Exp. Biol., 25, 606-612.
Organisms: Rattus norvegicus
Substrates and products: UDP-galactose + N-acetyl-D-galactosaminyl-(N-acetylneuraminyl)-D-galactosyl-1,4-beta-D-glucosyl-N-acylsphingosine -> UDP + D-galactosyl-1,3-beta-N-acetyl-D-galactosaminyl-(N-acetylneuraminyl)-D-galactosyl-D-glucosyl-N-acylsphingosine
Activators (+): Bile salts (activation); Cytosolic peptide (activation, 250fold increased reaction velocity, MW 25000, heat-labile, protease-sensitive and non-diffusible, cytosolic, MW: approximately 25 kDa, activation in a dose-dependent manner, tissue-specific); no activation by bovine serum albumin, rat serum lipoproteins, rat liver and kidney cytosol, and phospholipids of rat cytosol and microsomes
Localisation: microsome
Source tissue: brain

Neskovic, N.M.; Mandel, P.; Gatt, S. UDP-galactose: ceramide galactosyltransferase. Kinetic properties and effect of detergents and phospholipids on the partially purified enzyme of rat brain (1978), Adv. Exp. Med. Biol., 101, 613-630.
Organisms: Rattus norvegicus
Substrates and products: UDP-galactose + N-acetyl-D-galactosaminyl-(N-acetylneuraminyl)-D-galactosyl-1,4-beta-D-glucosyl-N-acylsphingosine -> UDP + D-galactosyl-1,3-beta-N-acetyl-D-galactosaminyl-(N-acetylneuraminyl)-D-galactosyl-D-glucosyl-N-acylsphingosine
Activators (+): cardiolipin (stimulation); phosphatidylcholine (stimulation); Triton X-100 (at room temperature 2fold increase in reation rate, in excess inhibitory)
Inhibitors (-): Triton X-100 (in excess, phospholipids protect)
KM: kinetic properties
Source tissue: brain
Purification: partial

Basu, S.; Kaufman, B.; Roseman, S. Conversion of Tay-Sachs ganglioside to monosialoganglioside by brain uridine diphosphate D-galactose: glycolipid galactosyltransferase (1965), J. Biol. Chem., 240, 4115-4117.
Organisms: Gallus gallus, Rattus norvegicus, Sus scrofa
Substrates and products: UDP-galactose + N-acetyl-D-galactosaminyl-(N-acetylneuraminyl)-D-galactosyl-1,4-beta-D-glucosyl-N-acylsphingosine -> UDP + D-galactosyl-1,3-beta-N-acetyl-D-galactosaminyl-(N-acetylneuraminyl)-D-galactosyl-D-glucosyl-N-acylsphingosine (best acceptor; product: i.e. GM1 ganglioside or monosialoganglioside) [Gallus gallus, Rattus norvegicus, Sus scrofa]; UDP-galactose + N-acetyl-D-galactosaminyl-(N-acetylneuraminyl)-D-galactosyl-1,4-beta-D-glucosyl-N-acylsphingosine -> UDP + D-galactosyl-1,3-beta-N-acetyl-D-galactosaminyl-(N-acetylneuraminyl)-D-galactosyl-D-glucosyl-N-acylsphingosine (i.e. GM2 or Tay-Sachs ganglioside; product: i.e. GM1 ganglioside or monosialoganglioside) [Gallus gallus, Rattus norvegicus, Sus scrofa]
Metals and ions: Mn2+ (required, Co2+ is 20% as effective as Mn2+) [Gallus gallus, Rattus norvegicus, Sus scrofa]; no activation by Mg2+ [Rattus norvegicus]; no activation Ca2+ [Rattus norvegicus]; no activation Zn2+ [Rattus norvegicus]; no activation Ni2+, Cu2+ [Rattus norvegicus]
Inhibitors (-): EDTA (complete inhibition) [Gallus gallus, Rattus norvegicus, Sus scrofa]
Localisation: particle-bound [Gallus gallus, Rattus norvegicus, Sus scrofa]
Source tissue: brain [Gallus gallus, Rattus norvegicus, Sus scrofa]
Storage: -20°C, several months [Rattus norvegicus]

Yip, M.C.M.; Dain, J.A. Frog brain uridine diphosphate galactose-N-acetylgalactosaminyl-N-acetylneuraminylgalactosylglucosylceramide galactosyltransferase (1970), Biochem. J., 118, 247-252.
Organisms: Lithobates pipiens
Substrates and products: UDP-galactose + N-acetyl-D-galactosaminyl-(N-acetylneuraminyl)-D-galactosyl-1,4-beta-D-glucosyl-N-acylsphingosine -> UDP + D-galactosyl-1,3-beta-N-acetyl-D-galactosaminyl-(N-acetylneuraminyl)-D-galactosyl-D-glucosyl-N-acylsphingosine (best acceptor)
Metals and ions: Mn2+ (requirement, Km-value: 2.2 mM); no activation Co2+, Na+, Li+; no activation by K+, Al3+
Inhibitors (-): Gangliosides and ganglioside components (most active: disialoganglioside); GM2 (above 1.83 mM); no inhibition by fetuin, glucosylceramide, lactosylceramide or trihexosylceramide; N-acetylneuraminic acid (with or without tetrahexosylceramide); N-acetylneuraminyllactose (weak)
KM: 0.18 mM for N-acetyl-D-galactosaminyl-(N-acetylneuraminyl)-D-galactosyl-1,4-beta-D-glucosyl-N-acylsphingosine
Localisation: microsome
Source tissue: brain
pH optimum: 7.2-7.3 (adult frog brain)

Bellman Yip, G.; Dain, J.A. The enzymic synthesis of ganglioside. II. UDP-galactose: N-acetylgalactosaminyl-(N-acetylneuraminyl)galactosyl-glucosyl-ceramide galactosyltransferase in rat brain (1970), Biochim. Biophys. Acta, 206, 252-260.
Organisms: Rattus norvegicus, Rattus norvegicus Sprague-Dawley
Substrates and products: no substrates are GM3, GM1, GD1a and GT1 gangliosides, glucocerebroside, lactosylceramide, trihexosylceramide [Rattus norvegicus, Rattus norvegicus Sprague-Dawley]; UDP-galactose + N-acetyl-D-galactosaminyl-(N-acetylneuraminyl)-D-galactosyl-1,4-beta-D-glucosyl-N-acylsphingosine -> UDP + D-galactosyl-1,3-beta-N-acetyl-D-galactosaminyl-(N-acetylneuraminyl)-D-galactosyl-D-glucosyl-N-acylsphingosine (donor and acceptor specificity, overview; product: i.e. GM1 ganglioside or monosialoganglioside) [Rattus norvegicus, Rattus norvegicus Sprague-Dawley]
Metals and ions: Mn2+ (required) [Rattus norvegicus]; no activation by Mg2+ [Rattus norvegicus]; no activation by K+, Al3+ [Rattus norvegicus]; no activation Ni2+, Cu2+ [Rattus norvegicus]
Activators (+): Detergents (required) [Rattus norvegicus]
Inhibitors (-): EDTA [Rattus norvegicus]; GM2 (0.35 mM and above) [Rattus norvegicus]
KM: 0.012 mM for UDP-galactose [Rattus norvegicus]; 0.094 mM for N-acetyl-D-galactosaminyl-(N-acetylneuraminyl)-D-galactosyl-1,4-beta-D-glucosyl-N-acylsphingosine [Rattus norvegicus]
Localisation: microsome (in fetal brain) [Rattus norvegicus]; mitochondrion (in fetal and adult brain) [Rattus norvegicus]; subcellular distribution is dependent on the developmental stage [Rattus norvegicus]; nucleus (in adult brain) [Rattus norvegicus]
Source tissue: brain [Rattus norvegicus]
pH optimum: 6.5-7.2 (broad) [Rattus norvegicus]

Senn, H.J.; Wagner, M.; Decker, K. Ganglioside biosynthesis in rat liver. Characterization of UDPgalactose--glucosylceramide galactosyltransferase and UDPgalactose-GM2 galactosyltransferase (1983), Eur. J. Biochem., 135, 231-236.
Organisms: Rattus norvegicus
Natural substrates and products: UDPgalactose + N-acetyl-D-galactosaminyl-(N-acetylneuraminyl)-D-galactosyl-1,4-beta-D-glucosyl-N-acylsphingosine -> UDP + D-galactosyl-1,3-beta-N-acetyl-D-galactosaminyl-(N-acetylneuraminyl)-D-galactosyl-D-glucosyl-N-acylsphingosine (involved in biosynthesis of gangliosides)
Substrates and products: UDP-galactose + N-acetyl-D-galactosaminyl-(N-acetylneuraminyl)-D-galactosyl-1,4-beta-D-glucosyl-N-acylsphingosine -> UDP + D-galactosyl-1,3-beta-N-acetyl-D-galactosaminyl-(N-acetylneuraminyl)-D-galactosyl-D-glucosyl-N-acylsphingosine (product: i.e. GM1 ganglioside or monosialoganglioside)
Metals and ions: Mn2+ (Co2+ or Mg2+ can substitute to some extent)
Activators (+): Detergents (requirement, solubilized enzyme, e.g. Cutscum, Lubrol PX, Triton CF-54, octylglucoside)
Inhibitors (-): Brij 56; cardiolipin; EDTA; SDS; Tween 80; UDP-galactose (above 0.2 mM)
KM: 0.01 mM for N-acetyl-D-galactosaminyl-(N-acetylneuraminyl)-D-galactosyl-1,4-beta-D-glucosyl-N-acylsphingosine; 0.14 mM for UDP-galactose
Localisation: Golgi apparatus
Source tissue: liver
pH optimum: 6.6-7
Temperature optimum: 37 °C (assay at)

Costantino-Ceccarini, E.; Suzuki, K. Isolation and partial characterization of an endogenous inhibitor of ceramide glycosyltransferases from rat brain (1978), J. Biol. Chem., 253, 340-342.
Organisms: Rattus norvegicus
Substrates and products: UDP-galactose + N-acetyl-D-galactosaminyl-(N-acetylneuraminyl)-D-galactosyl-1,4-beta-D-glucosyl-N-acylsphingosine -> UDP + D-galactosyl-1,3-beta-N-acetyl-D-galactosaminyl-(N-acetylneuraminyl)-D-galactosyl-D-glucosyl-N-acylsphingosine
Inhibitors (-): Endogenous membrane protein (heat-stable, protease sensitive, non-dialyzable, also found in other species)
Source tissue: brain

Stahl, N.; Jurevics, H.; Morell, P.; Suzuki, K.; Popko, B. Isolation, characterization, and expression of cDNA clones that encode rat UDP-galactose:ceramide galactosyltransferase (1994), J. Neurosci. Res., 38, 234-242.
Organisms: Rattus norvegicus
Substrates and products: UDP-galactose + N-acetyl-D-galactosaminyl-(N-acetylneuraminyl)-D-galactosyl-1,4-beta-D-glucosyl-N-acylsphingosine -> UDP + D-galactosyl-1,3-beta-N-acetyl-D-galactosaminyl-(N-acetylneuraminyl)-D-galactosyl-D-glucosyl-N-acylsphingosine
Source tissue: brain; kidney (very low amount); sciatic nerve
Molecular weight: amino acid sequence alignment
Cloning: isolation of cDNA, expression in CHO cells, DNA and amino acid sequence determination and analysis, in vitro transcription

Ghosh, S.; Kyle, J.W.; Dastgheib, S.; Daussin, F.; Li, Z.; Basu, S. Purification, properties, and immunological characterization of GalT-3 (UDP-galactose: GM2 ganglioside, beta1-3 galactosyltransferase) from embryonic chicken brain (1995), Glycoconjugate J., 12, 838-847.
Organisms: Gallus gallus
Natural substrates and products: UDP-galactose + asialo-GM2 -> UDP + asialo-GM1 (i.e. Gg3)
Substrates and products: N-acetylgalactosamine and p-nitrophenyl-N-acetylgalactosamine are no substrates; UDP-galactose + N-acetyl-D-galactosaminyl-(N-acetylneuraminyl)-D-galactosyl-1,4-beta-D-glucosyl-N-acylsphingosine -> UDP + D-galactosyl-1,3-beta-N-acetyl-D-galactosaminyl-(N-acetylneuraminyl)-D-galactosyl-D-glucosyl-N-acylsphingosine (donor and acceptor specificity, overview; product: i.e. GM1 ganglioside or monosialoganglioside)
Metals and ions: Mn2+ (required, Km-value: 14.4 mM)
Inhibitors (-): ovine-asialo-agalacto submaxillary mucin
KM: 0.022 mM for UDP-galactose; 0.033 mM for N-acetyl-D-galactosaminyl-(N-acetylneuraminyl)-D-galactosyl-1,4-beta-D-glucosyl-N-acylsphingosine
Specific activity: 0.463 µmol/min/mg (purified enzyme)
Localisation: Golgi membrane
Source tissue: brain
Subunits: monomer (1 * 62000, form 1, SDS-PAGE); monomer (1 * 65000, form 2, SDS-PAGE)
Molecular weight: 62000 Da (SDS-PAGE); 65000 Da (native PAGE, sucrose-density gradient centrifugation)
pH optimum: 7 (assay at)
Temperature optimum: 37 °C (assay at)

Sprong, H.; Kruithof, B.; Leijendekker, R.; Slot, J.W.; Van Meer, G.; Van Der Sluijs, P. UDP-galactose:ceramide galactosyltransferase is a class I integral membrane protein of the endoplasmic reticulum (1998), J. Biol. Chem., 273, 25880-25888.
Organisms: no activity in Mesocricetus auratus, Rattus norvegicus
Natural substrates and products: UDPgalactose + N-acetyl-D-galactosaminyl-(N-acetylneuraminyl)-D-galactosyl-1,4-beta-D-glucosyl-N-acylsphingosine -> UDP + D-galactosyl-1,3-beta-N-acetyl-D-galactosaminyl-(N-acetylneuraminyl)-D-galactosyl-D-glucosyl-N-acylsphingosine [Rattus norvegicus]
Substrates and products: UDP-galactose + N-acetyl-D-galactosaminyl-(N-acetylneuraminyl)-D-galactosyl-1,4-beta-D-glucosyl-N-acylsphingosine -> UDP + D-galactosyl-1,3-beta-N-acetyl-D-galactosaminyl-(N-acetylneuraminyl)-D-galactosyl-D-glucosyl-N-acylsphingosine [Rattus norvegicus]
Localisation: endoplasmic reticulum cisterna (orientated towards the lumen) [Rattus norvegicus]; Golgi apparatus (not) [Rattus norvegicus]; microsome [Rattus norvegicus]; not in the plasma membrane [Rattus norvegicus]; nuclear envelope [Rattus norvegicus]
Source tissue: RT4-D6P2T cell (oligodendrocyte cell line) [Rattus norvegicus]
Post-translational modification: glycoprotein (Asn-linked high-mannose glycoprotein) [Rattus norvegicus]; glycoprotein (glycosylation at Asn 333 and Asn 78) [Rattus norvegicus]; sensitive to cleavage by Endo H protease [Rattus norvegicus]
Subunits: x * 54000, SDS-PAGE [Rattus norvegicus]
Molecular weight: 54000 Da (x * 54000, SDS-PAGE) [Rattus norvegicus]
Stability: half-life at 30°C: 4 h [Rattus norvegicus]
Cloning: expression in HeLa cells, enzyme-deficient GM95 cells, CHO cells and CHOlec8 cells [Rattus norvegicus]; expression of enzyme fragments as His-tagged peptides in Escherichia coli [Rattus norvegicus]; in vitro transcription and translation of full length cDNA in presence of microsomes [Rattus norvegicus]

Amado, M.; Almeida, R.; Carneiro, F.; Levery, S.B.; Holmes, E.H.; Nomoto, M.; Hollingsworth, M.A.; Hassan, H.; Schwientek, T.; Nielsen, P.A.; Bennett, E.P.; Clausen, H. A family of human beta3-galactosyltransferases. Characterization of four members of a UDP-galactose:beta-N-acetyl-glucosamine/beta-acetyl-galactosamine beta-1,3-galactosyltransferase family (1998), J. Biol. Chem., 273, 12770-12778.
Organisms: Drosophila melanogaster, Homo sapiens
Substrates and products: UDP-galactose + N-acetyl-D-galactosaminyl-(N-acetylneuraminyl)-D-galactosyl-1,4-beta-D-glucosyl-N-acylsphingosine -> UDP + D-galactosyl-1,3-beta-N-acetyl-D-galactosaminyl-(N-acetylneuraminyl)-D-galactosyl-D-glucosyl-N-acylsphingosine (donor and acceptor specificity, overview) [Homo sapiens]
Source tissue: brain [Homo sapiens]; heart [Homo sapiens]; widely distributed [Homo sapiens]
Post-translational modification: glycoprotein (glycosylation sites, overview) [Homo sapiens, Drosophila melanogaster]
Molecular weight: amino acid sequence alignment [Homo sapiens, Drosophila melanogaster]
Cloning: amino acid sequence determination, expression in Sf9 insect cells via baculovirus transfection [Homo sapiens]; cloning and DNA sequencing, amino acid sequence determination, expression in Sf9 insect cells via baculovirus transfection [Homo sapiens]

Daniotti, J.L.; Martina, J.A.; Zurita, A.R.; Maccioni, H.J. Mouse beta 1,3-galactosyltransferase (GA1/GM1/GD1b synthase): protein characterization, tissue expression, and developmental regulation in neural retina (1999), J. Neurosci. Res., 58, 318-327.
Organisms: Mus musculus
Natural substrates and products: UDP-galactose + ganglioside GA2 -> UDP + ganglioside GA1 (i.e. Cer-Glc-Gal-GalNAc; product: i.e. Cer-Glc-Gal-GalNAc-Gal); UDP-galactose + GD2 -> UDP + Gd1b (i.e. Cer-Glc-Gal-(GalNAc)(NeuNAc2); product: i.e. Cer-Glc-Gal-(GalNAc-Gal)(NeuNAc2)); UDPgalactose + N-acetyl-D-galactosaminyl-(N-acetylneuraminyl)-D-galactosyl-1,4-beta-D-glucosyl-N-acylsphingosine -> UDP + D-galactosyl-1,3-beta-N-acetyl-D-galactosaminyl-(N-acetylneuraminyl)-D-galactosyl-D-glucosyl-N-acylsphingosine (involved in biosynthesis of gangliosides; product: i.e. GM1)
Substrates and products: UDP-galactose + N-acetyl-D-galactosaminyl-(N-acetylneuraminyl)-D-galactosyl-1,4-beta-D-glucosyl-N-acylsphingosine -> UDP + D-galactosyl-1,3-beta-N-acetyl-D-galactosaminyl-(N-acetylneuraminyl)-D-galactosyl-D-glucosyl-N-acylsphingosine (product: i.e. GM1)
KM: 0.023 mM for N-acetyl-D-galactosaminyl-(N-acetylneuraminyl)-D-galactosyl-1,4-beta-D-glucosyl-N-acylsphingosine (recombinant fusion protein); 2.47 mM for UDP-galactose (recombinant fusion protein)
Specific activity: 0.00000005 µmol/min/mg (recombinant enzyme, crude cell homogenate of transfected NIH 3T3 cells); 0.00000007 µmol/min/mg (recombinant enzyme, crude cell homogenate of transfected CHO-K1 cells); 0.00000009 µmol/min/mg (testis, crude homogenate, native wild-type)
Localisation: Golgi apparatus (recombinant enzyme, expressed in CHO-K1 cells)
Source tissue: brain; kidney; lung (low activity content); neural retina (expression level depends on the developmental stage); spleen; testis (highest content of activity)
Post-translational modification: glycoprotein (N-glycosylated at the unique glycosylation site)
Subunits: x * 43000, recombinant enzyme from CHO-K1 cells, SDS-PAGE
Molecular weight: amino acid sequence alignment; 43000 Da (x * 43000, recombinant enzyme from CHO-K1 cells, SDS-PAGE)
Cloning: cloning and DNA sequence determination and analysis, expression in CHO-K1 and NIH-3T3 cells as fusion protein tagged with a nonapeptide from influenza virus hemagglutinin, amino acid sequence determination

Martina, J.A.; Daniotti, J.L.; Maccioni, H.J. GM1 synthase depends on N-glycosylation for enzyme activity and trafficking to the Golgi complex (2000), Neurochem. Res., 25, 725-731.
Organisms: Mus musculus
Natural substrates and products: UDP-galactose + ganglioside GA2 -> UDP + ganglioside GA1 (i.e. Cer-Glc-Gal-GalNAc; product: i.e. Cer-Glc-Gal-GalNAc-Gal); UDP-galactose + GD2 -> UDP + Gd1b (i.e. Cer-Glc-Gal-(GalNAc)(NeuNAc2); product: i.e. Cer-Glc-Gal-(GalNAc-Gal)(NeuNAc2)); UDPgalactose + N-acetyl-D-galactosaminyl-(N-acetylneuraminyl)-D-galactosyl-1,4-beta-D-glucosyl-N-acylsphingosine -> UDP + D-galactosyl-1,3-beta-N-acetyl-D-galactosaminyl-(N-acetylneuraminyl)-D-galactosyl-D-glucosyl-N-acylsphingosine (involved in biosynthesis of gangliosides; product: i.e. GM1)
Substrates and products: UDP-galactose + N-acetyl-D-galactosaminyl-(N-acetylneuraminyl)-D-galactosyl-1,4-beta-D-glucosyl-N-acylsphingosine -> UDP + D-galactosyl-1,3-beta-N-acetyl-D-galactosaminyl-(N-acetylneuraminyl)-D-galactosyl-D-glucosyl-N-acylsphingosine (product: i.e. GM1)
KM: 0.023 mM for N-acetyl-D-galactosaminyl-(N-acetylneuraminyl)-D-galactosyl-1,4-beta-D-glucosyl-N-acylsphingosine (recombinant fusion protein); 2.47 mM for UDP-galactose (recombinant fusion protein)
Specific activity: 0.000000051 µmol/min/mg (recombinant enzyme, crude cell homogenate of transfected CHO-K1 cells)
Post-translational modification: glycoprotein (cDNA contains a variable number of glycosylation sites); glycoprotein (Asn-linked high-mannose glycoprotein); glycoprotein (inhibition of glycosylation by tunicamycin leads to an inactive enzyme and enzyme targeting to the endoplasmatic reticulum instead of the Golgi apparatus); sensitive to cleavage by Endo H protease
Variants: point mutation at the glycosylation site results in loss of activity and enzyme targeting to the endoplasmic reticulum instead of the Golgi apparatus
Subunits: x * 43000, recombinant enzyme from CHO-K1 cells, SDS-PAGE
Molecular weight: 43000 Da (x * 43000, recombinant enzyme from CHO-K1 cells, SDS-PAGE)
Cloning: expression in CHO-K1 cells as fusion protein tagged with a nonapeptide from influenza virus hemagglutinin

Paul, P.; Lutz, T.M.; Osborn, C.; Kyosseva, S.; Elbein, A.D.; Towbin, H.; Radominska, A.; Drake, R.R. Synthesis and characterization of a new class of inhibitors of membrane-associated UDP-glycosyltransferases (1993), J. Biol. Chem., 268, 12933-12938.
Organisms: Mus musculus
Inhibitors (-): PP55B (i.e. isopropylidene derivative of 5'-O-[[(2-decanoylamino-3-phenylpropylloxycarbonyl)amino]sulfonyl]uridine, 21% inhibition at 0.2 mM)
Localisation: microsome
Source tissue: brain; liver

Fewou, S.N.; Bussow, H.; Schaeren-Wiemers, N.; Vanier, M.T.; Macklin, W.B.; Gieselmann, V.; Eckhardt, M. Reversal of non-hydroxy:alpha-hydroxy galactosylceramide ratio and unstable myelin in transgenic mice overexpressing UDP-galactose:ceramide galactosyltransferase (2005), J. Neurochem., 94, 469-481.
Organisms: Rattus norvegicus
Natural substrates and products: UDPgalactose:ceramide galactosyltransferase activity does not limit total galactosylceramide level. Tight control of UDP-galactose:ceramide galactosyltransferase expression is essential for myelin maintenance

Franken, S.; Wittke, D.; Mansson, J.E.; DHooge, R.; De Deyn, P.P.; Luellmann-Rauch, R.; Matzner, U.; Gieselmann, V. Modest phenotypic improvements in ASA-deficient mice with only one UDP-galactose:ceramide-galactosyltransferase gene (2006), Lipids Health Dis., 5, 21.
Organisms: Mus musculus
Natural substrates and products: mice heterozygous for a non-functional allele of UDPgalactose:ceramide-galactosyltransferase show decreased synthesis of galactosylceramide and sulfatide, which should reduce sulfatide storage and improve pathology in arylsulfatase A-deficient mice. The phenotypic and pathologic improvements in ASA-/- CGT+/- mice are significant but overall minor

Bernatchez, S.; Gilbert, M.; Blanchard, M.C.; Karwaski, M.F.; Li, J.; Defrees, S.; Wakarchuk, W.W. Variants of the beta 1,3-galactosyltransferase CgtB from the bacterium Campylobacter jejuni have distinct acceptor specificities (2007), Glycobiology, 17, 1333-1343.
Organisms: Campylobacter jejuni
Substrates and products: UDP-Gal + GA2-FCHASE -> ? (FCHASE: 6-(fluorescein-5-carboxamido)hexanoic acid succinimidyl ester); UDP-Gal + GalNAcalpha-FCHASE -> ? (FCHASE: 6-(fluorescein-5-carboxamido)hexanoic acid succinimidyl ester); UDP-Gal + GalNAcbeta-FCHASE -> ? (FCHASE: 6-(fluorescein-5-carboxamido)hexanoic acid succinimidyl ester); UDP-Gal + GM2-FCHASE -> ? (FCHASE: 6-(fluorescein-5-carboxamido)hexanoic acid succinimidyl ester); UDP-Gal + IFNalpha2b-[Tn]-FCHASE -> ? (the galactosylation of human therapeutic protein IFNalpha2b[Tn] with an engineered variant of CgtB clearly demonstrates that a bacterial glycosyltransferase is able to glycosylate a human protein in vitro. FCHASE: 6-(fluorescein-5-carboxamido)hexanoic acid succinimidyl ester); UDP-Gal + lyso-GM2-FCHASE -> ? (FCHASE: 6-(fluorescein-5-carboxamido)hexanoic acid succinimidyl ester)
KM: 1.11 mM for UDP-Gal (using fusion construct CgtBOH4384DELTA30-MalE (mutant with deletion of 30 amino acids from carboxy terminus + C-terminal MalE fusion)); 1.68 mM for GalNAcalpha-FCHASE (using fusion construct CgtBOH4384DELTA30-MalE (mutant with deletion of 30 amino acids from carboxy terminus + C-terminal MalE fusion)); 3.18 mM for GalNAcbeta-FCHASE (using fusion construct CgtBOH4384DELTA30-MalE (mutant with deletion of 30 amino acids from carboxy terminus + C-terminal MalE fusion))
kcat: 0.05 s-1 for UDP-Gal (using fusion construct CgtBOH4384DELTA30-MalE (mutant with deletion of 30 amino acids from carboxy terminus + C-terminal MalE fusion)); 0.5 s-1 for GalNAcalpha-FCHASE (using fusion construct CgtBOH4384DELTA30-MalE (mutant with deletion of 30 amino acids from carboxy terminus + C-terminal MalE fusion)); 1.07 s-1 for GalNAcbeta-FCHASE (using fusion construct CgtBOH4384DELTA30-MalE (mutant with deletion of 30 amino acids from carboxy terminus + C-terminal MalE fusion))
Specific activity: relative activity: GalNAcalpha: 1.4%, GalNAcbeta: 1.9%, GM2: 38%, lyso-GM2: 0.3%, GA2: 100%; relative activity: GalNAcalpha: 3.0%, GalNAcbeta: 50.5%, GM2: 100%, lyso-GM2: 606%, GA2: 8.8%; relative activity: GalNAcalpha: 6.4%, GalNAcbeta: 47.5%, GM2: 100%, lyso-GM2: 444%, GA2: 29%; specific activity of N-term MalE-CgtBOH4384 fusion construct (mU/mg): 158 (substrate: GalNAcalpha), 192 (substrate: GalNAcbeta), 210 (substrate: GM2), 83.5 (substrate: IFNalpha2b); specific activity of N-term MalE-CgtBOH4384 fusion construct (mU/mg): 9.7 (substrate: GalNAcalpha), 4.8 (substrate: GalNAcbeta), 4.5 (substrate: GM2), 86.9 (substrate: GA2); specific activity of N-term MalECgtBOH4384 fusion construct (mU/mg): 13.6 (substrate: GalNAcalpha), 40.4 (substrate: GalNAcbeta), 27 (substrate: GM2)
Variants: DELTA20C (mutant with deletion of 20 amino acids from carboxy terminus + C-terminal MalE fusion, specific activity (mU/mg): 58.1 (substrate: GalNAcalpha), 127.5 (substrate: GalNAcbeta), 17.5 (substrate: GM2), 374 (substrate: GA2)); DELTA20N (mutant with deletion of 20 amino acids from carboxy terminus + N-terminal MalE fusion, specific activity (mU/mg): 3.3 (substrate: GalNAcalpha), 8.0 (substrate: GalNAcbeta), 2.3 (substrate: GM2), 34.4 (substrate: GA2)); DELTA30C (mutant with deletion of 30 amino acids from carboxy terminus + C-terminal MalE fusion, specific activity (mU/mg): 11.6 (substrate: GalNAcalpha), 75.7 (substrate: GalNAcbeta), 80.9 (substrate: GM2)); DELTA30C (mutant with deletion of 30 amino acids from carboxy terminus + C-terminal MalE fusion, specific activity (mU/mg): 531.5 (substrate: GalNAcalpha), 1299.5 (substrate: GalNAcbeta), 2420 (substrate: GM2), 271.5 (substrate: IFNalpha2b). kcat (1/sec): 0.5 (GalNAcalpha-FCHASE), 1.07 (GalNAcbeta-FCHASE), 0.05 (UDP-Gal), Km (mM): 1.68 (GalNAcalpha-FCHASE), 3.18 (GalNAcbeta-FCHASE), 1.11 (UDP-Gal)); DELTA30N (mutant with deletion of 30 amino acids from carboxy terminus + N-terminal MalE fusion, specific activity (mU/mg): 0.9 (substrate: GalNAcalpha), 5.3 (substrate: GalNAcbeta), 14 (substrate: GM2)); DELTA30N (mutant with deletion of 30 amino acids from carboxy terminus + N-terminal MalE fusion, specific activity (mU/mg): 49.5 (substrate: GalNAcalpha), 36 (substrate: GalNAcbeta), 96 (substrate: GM2), 14 (substrate: IFNalpha2b))
pH optimum: 6 (assay at)
Temperature optimum: 37 °C (assay at)
Cloning: expressed as a MalE fusion protein in Escherichia coli
Application: biotechnology (the galactosylation of IFNalpha2b[Tn] with an engineered variant of CgtB clearly demonstrates that a bacterial glycosyltransferase is able to glycosylate a human protein in vitro. This is the first time that the direct glycosylation of a human protein by a bacterial glycosyltransferase is reported)

Saadat, L.; Dupree, J.L.; Kilkus, J.; Han, X.; Traka, M.; Proia, R.L.; Dawson, G.; Popko, B. Absence of oligodendroglial glucosylceramide synthesis does not result in CNS myelin abnormalities or alter the dysmyelinating phenotype of CGT-deficient mice (2010), Glia, 58, 391-398.
Organisms: Mus musculus
Function: malfunction (Cgt deficient mice, no accumulation of galactolipids, increased ceramide levels)
Variants: Cgt-/-, Cgt deficient mice, no accumulation of galactolipids, increased ceramide levels

Niimura, Y.; Moue, T.; Takahashi, N.; Nagai, K.I. Modification of sphingoglycolipids and sulfolipids in kidney cell lines under heat stress: Activation of monohexosylceramide synthesis as a ceramide scavenger (2010), Glycobiology, 20, 710-717.
Organisms: Canis lupus familiaris, Chlorocebus aethiops
Expression: up-regulated (cell culture under 42°C heat stress for 17 h, increase of gene expression to 133%) [Chlorocebus aethiops]; up-regulated (cell culture under 42°C heat stress for 24 h, increase of gene expression to 221%) [Canis lupus familiaris]
Source tissue: COS-7 cell [Chlorocebus aethiops]; kidney cell line [Canis lupus familiaris]; MDCK cell [Canis lupus familiaris]

Enzyme: EC 2.4.1.62: ganglioside galactosyltransferase.
Synonyms: beta 1,3-galactosyltransferase, beta3Gal-T, ceramide galactosyltransferase, ceramide galactosyltransferase UGT8, CGT, CgtB 11168, cgtBOH HS:10, cgtBOH4384, GA1/GM1/GD1b synthase, Gal-T2, galactosyltransferase, uridine diphosphogalactose-ceramide, GALT, GalT-3, GM1-synthase, UDP galactose-LAC Tet-ceramide alpha-galactosyltransferase, UDP-galactose-ceramide galactosyltransferase, UDP-galactose-GM2 galactosyltransferase, UDP-galactose-GM2 ganglioside galactosyltransferase, UDP-galactose:beta-N-acetylglucosamine beta-1,3-galactosyltransferase, UDP-galactose:ceramide galactosyltransferase, UDP-galactose:GM2 ganglioside beta1-3 galactosyltransferase, UDP-galactose:N-acetylgalactosaminyl-(N-acetylneuraminyl) galactosyl-glucosyl-ceramide galactosyltransferase, uridine diphosphate D-galactose:glycolipid galactosyltransferase, uridine diphosphogalactose-ceramide galactosyltransferase, uridine diphosphogalactose-GM2 galactosyltransferase
KEGG pathways: Glycosphingolipid biosynthesis - ganglio series
MetaCyc pathways: ganglio-series glycosphingolipids biosynthesis
Tencomnao 2001, Names used: CGT; UDP-galactose:ceramide galactosyltransferase
Schulte 1995, Protein: Wistar [Rattus norvegicus, Rattus norvegicus Wistar]
Schulte 1995, Names used: CGT [Rattus norvegicus]
Basu 1965, Protein: embryonic [Gallus gallus]; fetus [Sus scrofa]
Yip 1970, Protein: frog
Bellman Yip 1970, Protein: Sprague-Dawley [Rattus norvegicus, Rattus norvegicus Sprague-Dawley]
Costantino-Ceccarini 1978, Names used: ceramide galactosyltransferase
Stahl 1994, Names used: CGT
Ghosh 1995, Protein: embryonic
Ghosh 1995, Names used: GalT-3; UDP-galactose:GM2 ganglioside beta1-3 galactosyltransferase
Amado 1998, Protein: brn (Q24157) [Drosophila melanogaster]; B3GALT2 (O43825), B3GALNT1 (O75752), B3GALT4 (O96024) (B3GALT2 (O43825): isoform beta3Gal-T2; B3GALNT1 (O75752): isoform beta3Gal-T4; B3GALT4 (O96024): isoform beta3Gal-T1; B3GALT4 (O96024): isoform beta3Gal-T3) [Homo sapiens]
Amado 1998, Names used: beta3Gal-T [Homo sapiens]; UDP-galactose:beta-N-acetylglucosamine beta-1,3-galactosyltransferase [Homo sapiens]
Daniotti 1999, Protein: B3galt4 (Q9Z0F0) (single gene)
Daniotti 1999, Names used: GA1/GM1/GD1b synthase; Gal-T2
Martina 2000, Protein: B3galt4 (Q9Z0F0)
Martina 2000, Names used: GA1/GM1/GD1b synthase; Gal-T2
Paul 1993, Names used: Gal-T2
Fewou 2005, Protein: transgenic mice overexpressing the galactosylceramide synthesizing enzyme UDP-galactose:ceramide galactosyltransferase in oligodendrocytes
Bernatchez 2007, Protein: wlaN (Q0P9B5), cgtB (Q93MQ1), cgtB (Q9K2V8)
Bernatchez 2007, Names used: beta 1,3-galactosyltransferase; CgtB 11168; cgtBOH HS:10; cgtBOH4384
Saadat 2010, Names used: CGT; UDP-galactose:ceramide galactosyltransferase
Niimura 2010, Names used: ceramide galactosyltransferase [Canis lupus familiaris, Chlorocebus aethiops]; GALT [Canis lupus familiaris, Chlorocebus aethiops]